Phosphorylated transcription factor RLM1 (Transcription factor RLM1, RLM1, UniProt Q12224)

Organism: Saccharomyces cerevisiae S288C
Modifications: Phosphate on RLM1

Function:
May function as a transcription factor downstream of MPK1 that is subject to activation by the MPK1 mitogen-activated protein kinase pathway. Binds to the DNA sequence 5'-CTA[TA](4)TAG-3'. At least some RML1 target genes are involved in cell wall biosynthesis.

Regulation:
Mitogen-activated protein kinase SLT2/MPK1 activates (+) Phosphorylated transcription factor RLM1